Organism: Mus musculus
Source: MouseCyc (gene list; steps from MetaCyc)

Reaction steps:
1. 2 L-arginine + 3 NADPH + H+ + 4 dioxygen => 2 L-citrulline + 2 nitric oxide + 3 NADP+ + 4 H2O (EC 1.14.13.39)
   follows step 3
2. L-aspartate + L-citrulline + ATP => H+ + L-arginino-succinate + diphosphate + AMP (EC 6.3.4.5)
3. L-arginino-succinate => L-arginine + fumarate (EC 4.3.2.1)

Genes (7): Nos3, Nos1, Nos2, Nos1ap, Nosip, Ass1, Asl

The pathway described above is: citrulline-nitric oxide cycle

Identifier: PWY-4983
Synonyms: L-citrulline-NO cycle; L-citrulline-nitric oxide cycle
Pathway class: Nitric Oxide Biosynthesis
Part of: superpathway of L-citrulline metabolism
Expected taxonomic range: Metazoa
References: PMID 7628352, 7511585, 2236071, 8576237, 7507106, 9098009, 9575812, 10409134, 8545001, 1731766, 11072090

Summary (from the reference record of this pathway):
Nitric oxide (NO) plays an important role in cell signaling in the nervous system, and is implicated in synaptic plasticity. It also participates in the immunologic response to infection. In the vasculature NO relaxes smooth muscle and inhibits platelet and leukocyte adhesion.

NO is synthesized from arginine by nitric oxide synthase (NOS), generating L-citrulline as a by-product. NO production is absolutely dependent on arginine availability. Arginine can be provided either by exogenous sources (via blood circulation) or by the citrulline-NO cycle. In this cycle, arginine is used by NOS forming NO and citrulline, and then regenerated from citrulline by the combined action of the enzymes argininosuccinate synthase and argininosuccinate lyase.

The citrulline-NO cycle functions in many different types of cells. It has been demonstrated in endothelial cells [PMID 2236071], macrophages [PMID 1731766], and the peripheral nervous system, including canine enteric neurons [PMID 8545001], opossum internal anal sphincter [PMID 9098009] and canine esophageal sphincter [PMID 9575812].

The different enzymes of this cycle are coregulated. Coregulation of iNOS and argininosuccinate synthase has been shown in activated murine macrophage-like cells [PMID 7507106], in vascular smooth muscle cells [PMID 7511585], in in vivo-activated rat and mouse macrophages [PMID 8576237, 10409134], and in rodent and human pancreatic β-cells [PMID 7628352]. In addition, a coinduction of iNOS, argininosuccinate synthase and argininosuccinate lyase has been demonstrated PC12 cells [PMID 11072090].
